Reactions and enzymes of one metabolic pathway
- phosphatidylglycerophosphatase (EC 3.1.3.27) [Homo sapiens PTPMT1; Mus musculus Ptpmt1; Saccharomyces cerevisiae S288C GEP4; Escherichia coli K-12 pgpA, pgpB, pgpC; Arabidopsis thaliana PGPP1, PTPMT1, PTPMT2; Bacillus subtilis subsp. subtilis str. 168 pgpB, pgpP]: phosphatidylglycerophosphate + H2O = phosphatidylglycerol + phosphate
   note: natural substrates, generic
   ids: KEGG R02029; MetaCyc PGPPHOSPHA-RXN; BRENDA BR11741,BS446527
- CDP-diacylglycerol-glycerol-3-phosphate 1-phosphatidyltransferase (EC 2.7.8.5) [Homo sapiens PGS1; Mus musculus Pgs1; Saccharomyces cerevisiae S288C PGS1; Escherichia coli K-12 pgsA; Arabidopsis thaliana PGPS1, PGPS2; Bacillus subtilis subsp. subtilis str. 168 pgsA]; CDP-diacylglycerol-serine O-phosphatidyltransferase (EC 2.7.8.8) [Saccharomyces cerevisiae S288C CHO1; Escherichia coli K-12 pssA; Bacillus subtilis subsp. subtilis str. 168 pssA]: CDP-diacylglycerol + sn-glycerol 3-phosphate = CMP + 1-(3-sn-phosphatidyl)-sn-glycerol 3-phosphate
   note: natural substrates
   ids: KEGG R01801; MetaCyc PHOSPHAGLYPSYN-RXN; SABIO-RK 276; BRENDA BR47986,BS358731
- cardiolipin synthase (CMP-forming) (EC 2.7.8.41) [Homo sapiens CRLS1; Mus musculus Crls1; Saccharomyces cerevisiae S288C CRD1; Arabidopsis thaliana CLS]: a CDP-diacylglycerol + a phosphatidylglycerol = a cardiolipin + CMP
   note: natural substrates
   ids: KEGG R02030; MetaCyc RXN-8141; SABIO-RK 2058; BRENDA BR51131
Gene names in square brackets are Swiss-Prot proteins with that EC number.

Pathway: cardiolipin biosynthesis II (MetaCyc pathway; reactions matched in BKMS-react)